Enzyme: kexin
EC 3.4.21.61
Class: Hydrolases > Acting on peptide bonds (peptidases) > Serine endopeptidases
Also called: yeast KEX2 protease; proteinase yscF (gene name); prohormone-processing endoprotease; paired-basic endopeptidase; yeast cysteine proteinase F (misleading); andrenorphin-Gly-generating enzyme; endoproteinase Kex2p; gene KEX2 dibasic proteinase; Kex 2p proteinase; Kex2 endopeptidase; Kex2 endoprotease; Kex2 endoproteinase; Kex2 protease; proteinase Kex2p; Kex2-like precursor protein processing endoprotease; prohormone-processing KEX2 proteinase; prohormone-processing proteinase; proprotein convertase; protease KEX2; Kex2 proteinase; Kex2-like endoproteinase

Reaction:
  Cleavage of -Lys-Arg! and -Arg-Arg! bonds to process yeast alpha-factor pheromone and killer toxin precursors

Comment:
  A Ca2+-activated peptidase of peptidase family S8, containing Cys near the active site His, and inhibited by p-mercuribenzoate. Similar enzymes occur in mammals.

Orthologs:
  kexin (KEX2, K01341): budding yeast KEX2

History:
  EC 3.4.21.61 created 1989 as EC 3.4.22.23, transferred 1992 to EC 3.4.21.61

References:
  Julius D et al. Isolation of the putative structural gene for the lysine-arginine-cleaving endopeptidase required for processing of yeast prepro-alpha-factor. Cell 37:1075-89 (1984) PMID:6430565
  Achstetter T and Wolf DH. Hormone processing and membrane-bound proteinases in yeast. EMBO J 4:173-7 (1985) PMID:3894003
  Mizuno K et al. Yeast KEX2 genes encodes an endopeptidase homologous to subtilisin-like serine proteases. Biochem Biophys Res Commun 156:246-54 (1988) PMID:2845974
  Fuller RS et al. Yeast prohormone processing enzyme (KEX2 gene product) is a Ca2+-dependent serine protease. Proc Natl Acad Sci U S A 86:1434-8 (1989) PMID:2646633
  Mizuno K et al. Characterization of KEX2-encoded endopeptidase from yeast Saccharomyces cerevisiae. Biochem Biophys Res Commun 159:305-11 (1989) PMID:2647083
